IL6: innate immunity interactions
Curated in InnateDB. Organism: Homo sapiens.

- BRD4 interacts with IL6 (physical association; IL6 dna). chromatin immunoprecipitation assay, epithelial cell, bronchial epithelial cell line, PMID 24761865
- Complex of 3 interactors (physical association). solid phase assay, PMID 14656210; chromatography technology, PMID 15895091; electron microscopy, PMID 15895091
- Complex of 3 interactors (physical association; IL6 dna). electrophoretic mobility supershift assay, PMID 1372388
- IL6 interacts with A2M (physical association). comigration in non denaturing gel electrophoresis, PMID 9780213
- IL6 interacts with CEBPB (physical association; IL6 dna). unspecified method, PMID 8234276; unspecified method, PMID 8134378; unspecified method, PMID 7530764; chromatin immunoprecipitation assay, epithelial cell, embryonic kidney cell line, PMID 12706815
- IL6 interacts with CEBPB (transcriptional regulation; IL6 dna). chromatin immunoprecipitation assay, macrophage, PMID 24012417
- IL6 interacts with CREBBP (transcriptional regulation; IL6 dna). chromatin immunoprecipitation assay, macrophage, PMID 24012417
- IL6 interacts with CRP (physical association). anti bait coimmunoprecipitation, PMID 14656210
- IL6 interacts with EP300 (transcriptional regulation; IL6 dna). chromatin immunoprecipitation assay, macrophage, PMID 24012417
- IL6 interacts with HNRNPA1 (physical association; IL6 dna). chromatin immunoprecipitation assay, epithelial cell, cervical cancer cell line, PMID 23985572
- IL6 interacts with IL6R (physical association). molecular sieving, PMID 8702737; biochemical, PMID 7744001; affinity chromatography technology, PMID 9028955; coimmunoprecipitation, PMID 9694899; anti bait coimmunoprecipitation, PMID 7744875; solid phase assay, PMID 8706672; chromatography technology, PMID 15895091; nuclear magnetic resonance, PMID 14557255; solid phase assay, PMID 9694899; affinity chromatography technology, PMID 2788034; pull down, PMID 11238858
- IL6 interacts with IRF1 (transcriptional regulation; IL6 dna). chromatin immunoprecipitation assay, macrophage, PMID 24012417
- IL6 interacts with POLR2A (transcriptional regulation; IL6 dna). chromatin immunoprecipitation assay, macrophage, PMID 24012417
- IL6 interacts with RBPJ (physical association). electrophoretic mobility supershift assay, fibroblast, osteosarcoma cell line, PMID 10373597; unspecified method, PMID 9516466
- IL6 interacts with REL (physical association; IL6 dna). chromatin immunoprecipitation assays, dendritic cell, bone marrow, PMID 19122653
- IL6 interacts with RELA (physical association; IL6 dna). unspecified method, PMID 9516466; unspecified method, PMID 12727841; chromatin immunoprecipitation assays, dendritic cell, bone marrow, PMID 19122653; chromatin immunoprecipitation assay, chondrocyte, chondrocyte cell line, PMID 20457835; chromatin immunoprecipitation assay, macrophage, PMID 21602809; chromatin immunoprecipitation assay, chondrocyte, chondrocyte cell line, PMID 22096605; chromatin immunoprecipitation assay, epithelial cell, intestinal epithelium, PMID 24129565; chromatin immunoprecipitation assay, epithelial cell, bronchial epithelial cell line, PMID 24761865; chromatin immunoprecipitation assay, synovial cell, synovial tissue, PMID 25888873
- IL6 interacts with RELA (transcriptional regulation; IL6 dna). chromatin immunoprecipitation assay, macrophage, PMID 24012417
- IL6 interacts with SH3GL2 (physical association; IL6 dna). two hybrid, PMID 16169070
- IL6 interacts with STAT1 (transcriptional regulation; IL6 dna). chromatin immunoprecipitation assay, macrophage, PMID 24012417
- IL6 interacts with TBP (transcriptional regulation; IL6 dna). chromatin immunoprecipitation assay, macrophage, PMID 24012417
- MIR136 interacts with IL6 (transcriptional regulation; MIR136 rna, IL6 rna). enzymatic study, epithelial cell, embryonic kidney cell line, PMID 26450567
- POLR2A interacts with IL6 (physical association; IL6 dna). chromatin immunoprecipitation assay, monocyte, peripheral blood, PMID 25002588
- TET2 interacts with IL6 (physical association; IL6 dna). chromatin immunoprecipitation assay, dendritic cell, peripheral blood mononuclear cell, PMID 26287468